Molybdopterin biosynthesis in Oryza sativa subsp. indica (Rice)

Class: Cofactor biosynthesis

Member: Molybdopterin synthase catalytic subunit, gene MOCS2, UniProt A2X0R4, EC 2.8.1.12
  2 [molybdopterin-synthase sulfur-carrier protein]-C-terminal-Gly-aminoethanethioate + cyclic pyranopterin phosphate + H2O = molybdopterin + 2 [molybdopterin-synthase sulfur-carrier protein]-C-terminal Gly-Gly + 2 H(+) [RHEA:26333]
  Location: Cytoplasm
  Evidence for the pathway: by sequence model
Member: Molybdopterin synthase sulfur carrier subunit, gene OsI_07667, UniProt A2X635
  Location: Cytoplasm
  Function: Acts as a sulfur carrier required for molybdopterin biosynthesis. Component of the molybdopterin synthase complex that catalyzes the conversion of precursor Z into molybdopterin by mediating the incorporation of 2 sulfur atoms into precursor Z to generate a dithiolene group. In the complex, serves as sulfur donor by being thiocarboxylated (-COSH) at its C-terminus by MOCS3. After interaction with MOCS2B, the sulfur is then transferred to precursor Z to form molybdopterin.
  Evidence for the pathway: by sequence model
